Pantothenate kinase 1 (PANK1, UniProt Q8TE04)

Organism: Homo sapiens
EC: 2.7.1.33
Copies in the complex: 2

Function
Plays a role in the physiological regulation of the intracellular CoA concentration (By similarity).

Reactions catalysed
Adenosine triphosphate + D-Pantothenoyl-L-cysteine => Adenosine diphosphate + 4'-Phosphopantothenoylcysteine
Pantothenic acid + Adenosine triphosphate => D-4'-Phosphopantothenate + Adenosine diphosphate
Pantetheine + Adenosine triphosphate => Pantetheine 4'-phosphate + Adenosine diphosphate
3-Phosphoglyceric acid + Adenosine triphosphate => Glyceric acid 1,3-biphosphate + Adenosine diphosphate